Msh2: innate immunity interactions
Curated in InnateDB. Organism: Mus musculus.

Eed physically associates with Msh2 (physical association). coimmunoprecipitation, stem cell, embryo, PMID 24457600